RPS27 (ribosomal protein S27)
Signalling relations curated in SPIKE. Organism: Homo sapiens.

- Member of: 40S ribosomal complex (complex); Ribosomal proteins (family)
- Interacts with: ENOPH1 (Y2H) [PMID 16169070]; TNFRSF1A (Y2H) [PMID 14743216, 17145710]; TNFRSF1B (Y2H) [PMID 14743216, 17145710]; APC (Y2H) [PMID 20936779]; MAP3K1 (Y2H) [PMID 14743216, 17145710]; RIPK3 (Y2H) [PMID 14743216, 17145710]; NFKB2 (Y2H) [PMID 14743216, 17145710]; TAB2 (Y2H) [PMID 14743216, 17145710]; TRADD (Y2H) [PMID 14743216, 17145710]; IKBKG (Y2H) [PMID 14743216, 17145710]; MAP3K3 (Y2H) [PMID 14743216, 17145710]